A biosynthetic gene cluster
Organism: Streptomyces coelicolor A3(2) (NCBI taxon 100226)
Biosynthetic class: terpene, Sesquiterpene (precursor FPP; synthases SCO6073)
Locus: AL645882.2, positions 6666219-6668399
Annotation: completeness unknown, quality questionable.

Genes, in cluster order
SCO6073 (CAB41566.1; 726 aa, + strand): putative cyclase. predicted role: biosynthetic; domains Terpene_synth_C

References: PMID 17873868, doi:10.1038/s41564-020-0697-x, doi:10.1038/s41598-023-30796-5

This cluster makes geosmin (MIBiG BGC0001181).

Compounds
geosmin: also called (-)-geosmin; C12H22O, 182.1671 Da; SMILES C[C@H]1CCC[C@@]2([C@@]1(CCCC2)O)C; bioactivity: other at 0.2 ng/mL, other at 1.0 µg/mL